Candidate Homo sapiens genes, from OCR of the figure and alias matching: SHOX, WNT4, GRB2, SOS1, NLK, RAP1B, TAOK1, TAOK3, AKT1, CRKL, DUSP8, ELK4, RPS6KA6, MEF2C, SRF

Caption: The cis- and trans-networks of DEGs and DE-lncRNAs of muscle development-related GO terms and signaling pathways. a The cis-target networks associated with enriched GO terms. b The trans-target networks associated with enriched GO terms. c The networks of cis- and trans-target DEGs of DE-lncRNAs (r> 0.98) in the MAPK signaling pathway (The network relations were refer to the KEGG website: https://www.genome.jp/kegg/pathway.html. Only the red nodes represent the DE lncRNA-targeted genes. Solid arrows represent cis-targets, and dashed arrows represent trans-targets)
Paper: LncRNAs and their regulatory networks in breast muscle tissue of Chinese Gushi chickens during late postnatal development. Yuanfang Li, et al. BMC Genomics. 2021;22:44. PMC7797159, F6
Pathway figure: Cis- and trans-networks of DEGs and DE-lncRNAs of muscle development-related GO terms and signaling pathways
